MNXR161905: Phospholipid: diacylglycerol acyltransferase (16:0/20:5(5Z,8Z,11Z,14Z,17Z)/22:6(4Z,7Z,10Z,13Z,16Z,19Z))

Reaction: 1,2-Diacyl-sn-glycerol(16:0/20:5(5Z,8Z,11Z,14Z,17Z)) + Phosphatidylcholine(20:5(5Z,8Z,11Z,14Z,17Z)/22:6(4Z,7Z,10Z,13Z,16Z,19Z)) = 1-20:5(5Z,8Z,11Z,14Z,17Z)-2-lysophosphatidylcholine + Triacylglycerol (16:0/20:5(5Z,8Z,11Z,14Z,17Z)/22:6(4Z,7Z,10Z,13Z,16Z,19Z))
Not balanced or not checked.
Compounds:
- 1,2-Diacyl-sn-glycerol(16:0/20:5(5Z,8Z,11Z,14Z,17Z)) (MNXM1091517; biggM:12dgr160205n3)
- Phosphatidylcholine(20:5(5Z,8Z,11Z,14Z,17Z)/22:6(4Z,7Z,10Z,13Z,16Z,19Z)) (MNXM1093807; biggM:pc205n3226n3)
- 1-20:5(5Z,8Z,11Z,14Z,17Z)-2-lysophosphatidylcholine (MNXM1091654; biggM:1agpc205)
- Triacylglycerol (16:0/20:5(5Z,8Z,11Z,14Z,17Z)/22:6(4Z,7Z,10Z,13Z,16Z,19Z)) (MNXM1094185; biggM:tag160205n3226n3)

The same reaction in each source database:
- BiGG PLDAGAT_PALM_EPA_DHA_PC_6_c (Phospholipid: diacylglycerol acyltransferase (16:0/20:5(5Z,8Z,11Z,14Z,17Z)/22:6(4Z,7Z,10Z,13Z,16Z,19Z))): 1-20:5(5Z,8Z,11Z,14Z,17Z)-2-lysophosphatidylcholine + Triacylglycerol (16:0/20:5(5Z,8Z,11Z,14Z,17Z)/22:6(4Z,7Z,10Z,13Z,16Z,19Z)) = 1,2-Diacyl-sn-glycerol(16:0/20:5(5Z,8Z,11Z,14Z,17Z)) + Phosphatidylcholine(20:5(5Z,8Z,11Z,14Z,17Z)/22:6(4Z,7Z,10Z,13Z,16Z,19Z))
